JAK3 inhibitor II
Type: synthetic organic

Targets:
- epidermal growth factor receptor [EGFR] (inhibitor, inhibition; pIC50 8.4; human; PMID 18094329)
- Janus kinase 1 [JAK1] (inhibitor, inhibition; pIC50 5.0; human; PMID 18094329)
- Janus kinase 2 [JAK2] (inhibitor, inhibition; pIC50 5.0; human; PMID 18094329)
- Janus kinase 3 [JAK3] (inhibitor, inhibition; pIC50 5.7; human; PMID 18094329)